RHEA:82743: 2alpha-acetoxyisomotiol + UDP-alpha-D-glucose = 3-O-(beta-D-glucopyranosyl)-2alpha-acetoxyisomotiol + UDP + H(+)

Left side:
- 2alpha-acetoxyisomotiol [2α-acetoxyisomotiol]: CHEBI:232473; formula C32H52O3, charge 0; SMILES CC(=O)O[C@@H]1C[C@]2(C)C3=C(CC[C@H]2C(C)(C)[C@H]1O)[C@@]1(C)CC[C@]2(C)[C@@H](C(C)C)CC[C@H]2[C@]1(C)CC3
- UDP-alpha-D-glucose [UDP-α-D-glucose(2−)]: CHEBI:58885; formula C15H22N2O17P2, charge -2; SMILES O=c1ccn([C@@H]2O[C@H](COP(=O)([O-])OP(=O)([O-])O[C@H]3O[C@H](CO)[C@@H](O)[C@H](O)[C@H]3O)[C@@H](O)[C@H]2O)c(=O)[nH]1
Right side:
- 3-O-(beta-D-glucopyranosyl)-2alpha-acetoxyisomotiol [3-O-(β-D-glucopyranosyl)-2α-acetoxyisomotiol]: CHEBI:232477; formula C38H62O8, charge 0; SMILES CC(=O)O[C@@H]1C[C@]2(C)C3=C(CC[C@H]2C(C)(C)[C@H]1O[C@@H]1O[C@H](CO)[C@@H](O)[C@H](O)[C@H]1O)[C@@]1(C)CC[C@]2(C)[C@@H](C(C)C)CC[C@H]2[C@]1(C)CC3
- UDP [UDP(3−)]: CHEBI:58223; formula C9H11N2O12P2, charge -3; SMILES O=c1ccn([C@@H]2O[C@H](COP(=O)([O-])OP(=O)([O-])[O-])[C@@H](O)[C@H]2O)c(=O)[nH]1
- H(+) [hydron]: CHEBI:15378; formula H, charge 1; SMILES [H+]
Reaction SMILES (left to right): [H][C@@]12CC[C@H](C(C)C)[C@@]1(C)CC[C@]1(C)C3=C(CC[C@@]21C)[C@@]1(C)C[C@@H](OC(C)=O)[C@H](O)C(C)(C)[C@]1([H])CC3.O=C1C=CN([C@@H]2O[C@H](COP(=O)([O-])OP(=O)([O-])O[C@H]3O[C@H](CO)[C@@H](O)[C@H](O)[C@H]3O)[C@@H](O)[C@H]2O)C(=O)N1>>[H][C@@]12CC[C@H](C(C)C)[C@@]1(C)CC[C@]1(C)C3=C(CC[C@@]21C)[C@@]1(C)C[C@@H](OC(C)=O)[C@H](O[C@@H]2O[C@H](CO)[C@@H](O)[C@H](O)[C@H]2O)C(C)(C)[C@]1([H])CC3.O=C1C=CN([C@@H]2O[C@H](COP(=O)([O-])OP(=O)([O-])[O-])[C@@H](O)[C@H]2O)C(=O)N1.[H+]
Status: preliminary, chemically balanced.
Comment: Compound CHEBI:232473 is not detected, but is proposed to exist.

Literature: PMID:38654452
